Xanthones
Mus musculus, Comparative Toxicogenomics Database, MeSH D044004

Interactions in context:
- Xanthones inhibits the reaction [Lipopolysaccharides results in increased expression of FOS protein] (PMID 21232528)
- Xanthones inhibits the reaction [Lipopolysaccharides results in increased phosphorylation of and results in increased ubiquitination of and results in increased degradation of IRAK1 protein] (PMID 21232528)
- Xanthones inhibits the reaction [Lipopolysaccharides results in increased expression of JUN protein] (PMID 21232528)
- Xanthones inhibits the reaction [Lipopolysaccharides results in increased phosphorylation of MAPK1 protein] (PMID 21232528)
- Xanthones inhibits the reaction [Lipopolysaccharides results in increased phosphorylation of MAPK3 protein] (PMID 21232528)
- Xanthones inhibits the reaction [Lipopolysaccharides results in increased expression of NOS2 protein] (PMID 21232528)
- Xanthones inhibits the reaction [Lipopolysaccharides results in increased phosphorylation of TAK1 protein] (PMID 21232528)
